Organism: Homo sapiens

Regulation collected from pathway and interaction resources:
- CD47 (Leukocyte surface antigen CD47) acts on [this gene product] [CellPhoneDB, ICELLNET, LRdb, Wojtowicz2020, connectomeDB2020; PMID 15294972, 15383453]
- PTPRD (Receptor-type tyrosine-protein phosphatase delta) acts on [this gene product] [Cellinker; PMID 32589946]
- Signalling regulators without a cited paper, each acts on [this gene product]: IL10 [Fantom5, STRING, iTALK]
- FOXP3 (Forkhead box protein P3) regulates transcription of [this gene product] [HTRIdb; PMID 20554955]

Intercellular roles and location: adhesion, cell adhesion, cell surface, cell surface ligand, extracellular, intracellular, plasma membrane, plasma membrane transmembrane, receptor, transmembrane, transmembrane predicted

Target: SIRPG
Identifier: Q9P1W8
Protein name: Signal-regulatory protein gamma